A compound

Properties
  Formula: C26H28O14
  Exact mass: 564.1479
  Mol weight: 564.49

Classification
  Lipids > PK  Polyketides > PK13 Aromatic polyketides > PK1304 Anthracenes and phenanthrenes
  Phytochemical compounds > Polyketides > Anthraquinones > Anthraquinone type
  Glycosides > O-glycosides > Anthraquinone glycosides

Name of this compound: Glucofrangulin B
KEGG compound C16803

Cross-references
  CAS: 14062-59-0
  PubChem: 96023327
  NIKKAJI: J216.844H
